Reaction: water (CHEBI:15377) + alpha-D-glucosamine 6-phosphate(1-) (CHEBI:75989) => beta-D-fructofuranose 6-phosphate(2-) (CHEBI:57634) + ammonium (CHEBI:28938)

Catalytic residues:
- Asp141 (Asp141 in PDB 1dea chain A, CATH 3.40.50.1360): activator, hydrogen bond acceptor
- His143 (His143 in PDB 1dea chain A, CATH 3.40.50.1360): hydrogen bond acceptor, hydrogen bond donor, proton acceptor, proton donor, proton relay
- Asp72 (Asp72 in PDB 1dea chain A, CATH 3.40.50.1360): electrostatic stabiliser, hydrogen bond acceptor, hydrogen bond donor, proton acceptor, proton donor
- Glu148 (Glu148 in PDB 1dea chain A, CATH 3.40.50.1360): activator, hydrogen bond acceptor

Mechanism proposal 1 (rating 3 of 3): Once the ring has been opened, Asp72 deprotonates the carbon to which the amine group is attached in an assisted keto-enol tautomerisation reaction. Then water is added in an electrophlic addition across the C1-C2 pi bond. Ammonia is then eliminated and the final product of the active site is the linear product, which undergoes spontaneous cyclisation.
Step 1. In a ring opening reaction, His143 deprotonates the C1 hydroxide.
Step 2. The oxyanion collapses, cleaving the C-O bond with concomitant deprotonation of His143 by the newly formed oxyanion.
Step 3. Asp72 deprotonates the carbon to which the amine group is attached.
Step 4. The newly formed carbanion initiates a double bond rearrangement and deprotonates the Asp72.
Step 5. In an electrophilic reaction, water is added across the C1-C2 pi bond. The water molecule approaches the re-face of the intermediate (i.e. from the same side as Asp72).
Step 6. Asp72 deprotonates the newly added hydroxyl group, eliminating ammonia from the substrate.
Step 7. The released ammonia deprotonates Asp72 to form ammonium and regenerate the enzyme starting state.
Step 8. The linear product undergoes spontaneous cyclisation outside of the enzyme active site.
Chemical components: cyclisation, intermediate terminated, overall reactant used, overall product formed, native state of enzyme regenerated, proton relay, bimolecular electrophilic addition, intermediate collapse, assisted keto-enol tautomerisation, deamination, decyclisation, bimolecular elimination, intermediate formation, reaction occurs outside the enzyme, proton transfer
References: (PMID:8747459); (PMID:11513596); (PMID:1734962); (PMID:18436239); (PMID:25069951); (PMID:16168949); (PMID:15755726); (PMID:10378272)

Mechanism proposal 2 (rating 2 of 3): Once the ring has been opened, Asp72 deprotonates the carbon to which the amine group is attached in an assisted keto-enol tautomerisation reaction. Then a cis-enolamine is formed by the deprotonation of the amine group, water then adds to the the activated intermediate. The unstable carbinol ammonium intermediate then eliminates ammonia and the final product of the active site is the linear product, which undergoes spontaneous cyclisation.
Step 1. In a ring opening reaction, His143 deprotonates the C1 hydroxide.
Step 2. The oxyanion collapses, cleaving the C-O bond with concomitant deprotonation of His143 by the newly formed oxyanion.
Step 3. Asp72 deprotonates the carbon to which the amine group is attached.
Step 4. The newly formed carbanion initiates a double bond rearrangement and deprotonates the Asp72.
Step 5. The proton from the ammonium group is transferred to the Asp72 carboxylate.
Step 6. cis-enolamine then removes the proton from Asp72 to the position C1 pro-R of the intermediate which rearranges to form fructosimine 6-phosphate.
Step 7. The imino bond reacts with a water molecule, giving an unstable carbinol ammonium intermediate.
Step 8. Asp72 deprotonates the newly added hydroxyl group, eliminating ammonia from the substrate.
Step 9. The released ammonia deprotonates Asp72 to form ammonium and regenerate the enzyme starting state.
Step 10. The linear product undergoes spontaneous cyclisation outside of the enzyme active site.
Chemical components: bimolecular nucleophilic addition, cyclisation, intermediate terminated, overall reactant used, overall product formed, native state of enzyme regenerated, proton relay, bimolecular electrophilic addition, assisted tautomerisation (not keto-enol), assisted keto-enol tautomerisation, decyclisation, bimolecular elimination, intermediate formation, reaction occurs outside the enzyme, proton transfer
References: doi:10.1016/S0969-2126(01)00270-2

The enzyme is glucosamine-6-phosphate deaminase (EC 3.5.99.6), M-CSA entry 60. Reference protein: nagB (P0A759) of Escherichia coli (strain K12).
The allosteric hexameric enzyme from Escherichia coli catalyses the regulatory step of N-acetyl glucosamine catabolism, which consists of the isomerisation and deamination of glucosamine 6-phosphate (GlcN6P) to form fructose 6-phosphate (Fru6P) and ammonia.The enzyme is a hexamer of identical subunits arranged as a dimer of trimers and the allosteric sites appear located in the clefts between the subunits forming the trimers. Glucosamine-6-phosphate isomerase is activated by N-acetyl-D-glucosamine 6-phosphate. Mechanistically, it belongs to the group of aldoseketose isomerases, but its reaction also accomplishes a simultaneous amination/deamination. The allosteric transition from T to R is generated upon binding of GlcNAc6P at the allosteric site or binding of active-site ligands (GlcN6P, Fru6P, GlcN-ol-6P). An important local conformational change relating allosteric control to catalysis is centred on residue Glu148. Glu148 participates in a proton-relay system that serves to polarise His143. This histidine is essential for the catalytic ring opening of the GlcN6P substrate. The His143 is primarily activated by its interaction with Glu148. The second residue in the His-Glu-Asx triangle appears to be either an Asp or Asn. Interestingly enough, in the work on Escherichia coli, Asn in this position severely disrupts the enzyme's activity.
